Toll-like receptor signaling in cell proliferation and survival
Toll-like receptor signaling in cell proliferation and survival. Xinyan Li, et al. Cytokine. ;49(1):1-9. PMC2808458, F1

Activation of TLRs though ligand binding leads to the recruitment of the adaptor protein MyD88 or TRIF. In the MyD88 dependent pathway, activation of IRAK1 by IRAK4 leads to IRAK1 autophosphorylation which facilitates TRAF6 recruitment. TRAF6 then recruits MAP3Ks such as TAK1, MEKK2/3 and ASK1. TAK1 activation leads to the activation of IKK complex and the subsequent IkB degradation and NF-kB nucleus translocation. TAK1 also activates the p38-JNK signaling pathway. Tpl2, MEKK2/3 and ASK1 activate ERK1/2, p38-JNK and p38 respectively. In the MyD88-independent pathway TRIF activates TBK1 as well as IKKi which turns on the IRF-3 transcription factor. TRIF also activates NFkB signaling through RIP1. One of the most important consequences of TLR signaling is the transcriptional regulation of inflammatory genes as well as genes involved in cell proliferation and survival carried out by four groups of transcription factors.

Candidate Homo sapiens genes, from OCR of the figure and alias matching: IRAK4, IRAK1, MYD88, TRAF6, TBK1, IRF3
